An enzyme class
Reactions measured:
- 2 H+ + 2 Reduced ferredoxin + Red chlorophyll catabolite <-> 2 Oxidized ferredoxin + Primary fluorescent chlorophyll catabolite

EC 1.3.7.12, red chlorophyll catabolite reductase (SABIO-RK enzyme)
Class: Oxidoreductases > Acting on the CH-CH group of donors > With an iron-sulfur protein as acceptor